Pathway figure: Metabolic Dependencies in RAS-Driven Cancers
Paper: PMC4400826
